Curated chemical-gene interactions, Comparative Toxicogenomics Database
Organism: organism not stated

The compound metabolite results in decreased activity of protein:
- ACHE (PMID 17110060)

The compound results in decreased activity of protein:
- ACHE (PMID 21251949)

Compound: Fenthion (MeSH D005284)
